Polyribonucleotide 5'-hydroxyl-kinase Clp1 (gene CLP1, UniProt A2VE01, BMDBP00460)

Organism: Bos taurus
Type: enzyme
EC: 2.7.1.78
General function: Involved in ATP binding
Specific function: Polynucleotide kinase that can phosphorylate the 5'-hydroxyl groups of double-stranded RNA (dsRNA), single-stranded RNA (ssRNA), double-stranded DNA (dsDNA) and double-stranded DNA:RNA hybrids. dsRNA is phosphorylated more efficiently than dsDNA, and the RNA component of a DNA:RNA hybrid is phosphorylated more efficiently than the DNA component. Plays a key role in both tRNA splicing and mRNA 3'-end formation. Component of the tRNA splicing endonuclease complex: phosphorylates the 5'-terminus of the tRNA 3'-exon during tRNA splicing; this phosphorylation event is a prerequisite for the subsequent ligation of the two exon halves and the production of a mature tRNA. Its role in tRNA splicing and maturation is required for cerebellar development. Component of the pre-mRNA cleavage complex II (CF-II), which seems to be required for mRNA 3'-end formation. Also phosphorylates the 5'-terminus of exogenously introduced short interfering RNAs (siRNAs), which is a necessary prerequisite for their incorporation into the RNA-induced silencing complex (RISC). However, endogenous siRNAs and microRNAs (miRNAs) that are produced by the cleavage of dsRNA precursors by DICER1 already contain a 5'-phosphate group, so this protein may be dispensible for normal RNA-mediated gene silencing (By similarity).

Associated metabolites:
Magnesium; Manganese; ADP; Nickel